sacX to sacY operon
Bacillus subtilis 168, SubtiWiki

Genes in order:
1. sacX (BSU_38410): sucrose-specific PTS permease, EIIBC component
2. sacY (BSU_38420): transcriptional antiterminator

Activated by: degU
Antitermination: sacY
Sigma factor: sigA
